lipoate salvage I

Source: MetaCyc pathway diagram

Identifier: PWY0-522

Processes:
1. H+ + ATP + (R)-lipoate => (lipoyl)adenylate + diphosphate
   catalysed by: LplA; lipoate-protein ligase A (LplB, LplA); LplJ; lmo0764; lmo0931
2. (lipoyl)adenylate + a [lipoyl-carrier protein]-L-lysine => a [lipoyl-carrier protein]-N6-lipoyl-L-lysine + AMP + 2 H+
   catalysed by: LplJ; lipoate-protein ligase A (LplB, LplA); LplA (needs or is activated by Mg2+) (inhibited by lipol-AMP)
